LPL: pathway-derived functional interactions
Reactome functional interaction network. Organism: Homo sapiens.

- LPL acts on [catalysis] APOA1, APOA2, APOA4, APOB, APOE.
- LPL acts on and is acted on by [activation, catalysis] APOC2.
- LPL acts on and is inhibited (-) by [catalysis, inhibition] APOC3.
- LPL is acted on by [activation] ANGPTL3, ANGPTL4, ANGPTL8, APOA5.
- LPL is acted on by [catalysis] FURIN, PCSK5, PCSK6.
- LPL is acted on by [expression control] POU2F1, PPARA, PPARG.
- LPL is functionally linked, without direction, to [same complex, shared input] GPIHBP1.